# ITGA2
Type: protein
Organism: Homo sapiens
Identifier: P17301
Protein name: Integrin alpha-2

Curated causal relations that act on it:
1. IL1B (Interleukin-1 beta) increases the expression of ITGA2 by transcriptional regulation (indirect).
  Evidence (PMID 1744142; Homo sapiens, MG-63 cell): TGF-beta 1 decreases the biosynthesis of alpha 3 subunit but increases the production of alpha 2 subunit. IL-1 beta potentiates the effects of TGF-beta 1. Furthermore, in the presence of TGF-beta 1 the increase in the expression of alpha 1 subunit by IL-1 beta is even larger. Thus, IL-1 beta and TGF-beta 1, which usually have antagonistic functions in connective tissue, can regulate integrin expression in a synergistic way.
2. TGFB1 (Transforming growth factor beta-1 proprotein) increases the expression of ITGA2 by transcriptional regulation (indirect).
  Evidence (PMID 1744142; Homo sapiens, MG-63 cell): TGF-beta 1 decreases the biosynthesis of alpha 3 subunit but increases the production of alpha 2 subunit. IL-1 beta potentiates the effects of TGF-beta 1. Furthermore, in the presence of TGF-beta 1 the increase in the expression of alpha 1 subunit by IL-1 beta is even larger. Thus, IL-1 beta and TGF-beta 1, which usually have antagonistic functions in connective tissue, can regulate integrin expression in a synergistic way.